CTSF
Type: protein
Organism: Homo sapiens
Identifier: Q9UBX1
Protein name: Cathepsin F

Curated causal relations that act on it:
TFE3 (Transcription factor E3) increases the expression of CTSF by transcriptional regulation (indirect).
  Evidence (PMID 24448649): Overexpression of TFE3 in ARPE-19 cells increased the mRNA abundance of 16 of the 17 genes tested, including those encoding several subunits of the v-ATPase (ATP6V0B1, ATP6V0D1, ATP6V0D2, and ATP6V1C1), lysosomal transmembrane proteins (CD63, CLCN7, CLCN3, LAMP1, and MCOLN1), and lysosomal hydrolases (GAA, GBA, GLA, CTSA, CTSD, CTSF, CTSS, and HEXA) (Fig. 5A). Western blotting confirmed the increase in several lysosomal proteins including LAMP1, RagC (encoded by RRAGC), cathepsin D (encoded by CTSD), and ATP6V1C1 in TFE3-overexpressing cells (fig. S5A).

TFEB (Transcription factor EB) increases the expression of CTSF by transcriptional regulation (indirect).
  Evidence (PMID 30145926): Inhibition of DNM or dynein-mediated endocytic trafficking for up to 1 h resulted in translocation of TFEB-GFP to the nucleus in P8B11-HeLa cells (Figure 5(a-c) and a correlated increase in transcription of TFEB-target genes, including MAP1LC3/LC3, SQSTM1, MCOLN1, CTSB, CTSF, and TFEB